60S cytosolic large ribosomal subunit, striated muscle variant
Organism: Homo sapiens
Complex Portal accession: CPX-7665
Also called: LSU
Assembly: Hetero 50-mer

Component of the ribosome, the site of protein biosynthesis resulting from translation of messenger RNA (mRNA). Responsible for the catalytic activity of the ribosome, the peptidyltransferase activity required to catalyze peptide bond formation. The nascent polypeptides leave the ribosome through a tunnel in the large subunit and interact with protein factors that function in enzymatic processing, targeting, and the membrane insertion of nascent chains at the exit of the ribosomal tunnel. This variant is found only in the heart and skeletal muscle and regulates striated muscle function.

Properties: The human ribosome (80S) has a molecular weight of 4.3 MDa: the large subunit (60S) consists of 28S, 5S and 5.8S rRNAs and 47 ribonucleproteins (RPs), while the small subunit (40S) (CPX-5223) possesses a single 18S rRNA chain and 33 RPs. A distinct lateral protuberance called the stalk is located on the large ribosomal subunit and plays a central role in the ribosome-mediated stimulation of translation factor-dependent GTP hydrolysis. The 5 acidic ribosomal P-proteins form the pentameric stalk. Unlike yeast, in which the majority of RPs have paralogs due to genome duplications, only a few of RPs have paralogs in human. Ribosome heterogeneity is not unique to the protein components of the ribosome: it can also occur at the level of rRNA. The rRNAs are encoded by multiple copies of ribosomal DNA (rDNA) on different chromosomes. Distinct rRNA usage has been suggested to correlate with different developmental stages.

Gene Ontology: striated muscle contraction (GO:0006941); negative regulation of myoblast fusion (GO:1901740); cytosolic large ribosomal subunit (GO:0022625); cytoplasmic translation (GO:0002181); cytoplasm (GO:0005737); translation regulator activity (GO:0045182); peptidyltransferase activity (GO:0000048)

Components:
- RPLP1 (Large ribosomal subunit protein P1, UniProt P05386)
- RPLP2 (Large ribosomal subunit protein P2, UniProt P05387)
- RPLP0 (Large ribosomal subunit protein uL10, UniProt P05388)
- RPL35A (Large ribosomal subunit protein eL33, UniProt P18077), 1 copy
- RPL7 (Large ribosomal subunit protein uL30, UniProt P18124)
- RPL17 (Large ribosomal subunit protein uL22, UniProt P18621), 1 copy
- RPL13 (Large ribosomal subunit protein eL13, UniProt P26373), 1 copy
- RPL10 (Large ribosomal subunit protein uL16, UniProt P27635), 1 copy
- RPL12 (Large ribosomal subunit protein uL11, UniProt P30050), 1 copy
- RPL9 (Large ribosomal subunit protein uL6, UniProt P32969)
- RPL4 (Large ribosomal subunit protein uL4, UniProt P36578), 1 copy
- RPL13A (Large ribosomal subunit protein uL13, UniProt P40429), 1 copy
- RPL35 (Large ribosomal subunit protein uL29, UniProt P42766), 1 copy
- RPL27A (Large ribosomal subunit protein uL15, UniProt P46776), 1 copy
- RPL5 (Large ribosomal subunit protein uL18, UniProt P46777), 1 copy
- RPL21 (Large ribosomal subunit protein eL21, UniProt P46778), 1 copy
- RPL28 (Large ribosomal subunit protein eL28, UniProt P46779), 1 copy
- RPL29 (Large ribosomal subunit protein eL29, UniProt P47914), 1 copy
- RPL34 (Large ribosomal subunit protein eL34, UniProt P49207), 1 copy
- RPL14 (Large ribosomal subunit protein eL14, UniProt P50914), 1 copy
- RPL15 (Large ribosomal subunit protein eL15, UniProt P61313), 1 copy
- RPL27 (Large ribosomal subunit protein eL27, UniProt P61353), 1 copy
- RPL37A (Large ribosomal subunit protein eL43, UniProt P61513), 1 copy
- RPL37 (Large ribosomal subunit protein eL37, UniProt P61927), 1 copy
- RPL7A (Large ribosomal subunit protein eL8, UniProt P62424)
- RPL23A (Large ribosomal subunit protein uL23, UniProt P62750), 1 copy
- RPL23 (Large ribosomal subunit protein uL14, UniProt P62829), 1 copy
- RPL30 (Large ribosomal subunit protein eL30, UniProt P62888), 1 copy
- RPL39 (Large ribosomal subunit protein eL39, UniProt P62891), 1 copy
- RPL31 (Large ribosomal subunit protein eL31, UniProt P62899), 1 copy
- RPL10A (Large ribosomal subunit protein uL1, UniProt P62906), 1 copy
- RPL32 (Large ribosomal subunit protein eL32, UniProt P62910), 1 copy
- RPL11 (Large ribosomal subunit protein uL5, UniProt P62913), 1 copy
- RPL8 (Large ribosomal subunit protein uL2, UniProt P62917)
- RPL41 (Small ribosomal subunit protein eS32, UniProt P62945), 1 copy
- UBA52 (Ubiquitin-ribosomal protein eL40 fusion protein, UniProt P62987), 1 copy
- RPL38 (Large ribosomal subunit protein eL38, UniProt P63173), 1 copy
- RPL24 (Large ribosomal subunit protein eL24, UniProt P83731), 1 copy
- RPL36A (Large ribosomal subunit protein eL42, UniProt P83881), 1 copy
- RPL19 (Large ribosomal subunit protein eL19, UniProt P84098), 1 copy
- RPL18A (Large ribosomal subunit protein eL20, UniProt Q02543), 1 copy
- RPL6 (Large ribosomal subunit protein eL6, UniProt Q02878), 1 copy
- RPL18 (Large ribosomal subunit protein eL18, UniProt Q07020), 1 copy
- RPL3L (Ribosomal protein uL3-like, UniProt Q92901), 1 copy
- RPL36 (Large ribosomal subunit protein eL36, UniProt Q9Y3U8), 1 copy
- RNA URS00000F9D45_9606
- RNA URS000075D341_9606
- RNA URS0000ABD82A_9606
- one of RPL22 (Large ribosomal subunit protein eL22, UniProt P35268), RPL22L1 (Ribosomal protein eL22-like, UniProt Q6P5R6), 1 copy
- one of RPL26L1 (Ribosomal protein uL24-like, UniProt Q9UNX3), RPL26 (Large ribosomal subunit protein uL24, UniProt P61254), 1 copy

hu.MAP: huMAP3_08882.1
Evidence: biological system reconstruction evidence based on inference from background scientific knowledge used in manual assertion (ECO:0005547)
References: PMID 34081545, PMID 26684695, PMID 30075139, PMID 25901680, PMID 36517592